acetyl-CoA decarbonylase/synthase, CODH/ACS complex subunit beta
KEGG ortholog K00193
Symbol: cdhC
EC: 2.3.1.169

[Reactions catalysed]
- Acetyl-CoA + 5,6,7,8-Tetrahydromethanopterin <=> CoA + 5-Methyl-5,6,7,8-tetrahydromethanopterin + CO (R09096)
- Acetyl-CoA + Tetrahydrosarcinapterin <=> CoA + 5-Methyl-H4SPT + CO (R10219)

[Pathways]
- Methane metabolism (map00680)
- Metabolic pathways (map01100)
- Microbial metabolism in diverse environments (map01120)
- Carbon metabolism (map01200)

[Modules]
- Methanogenesis, acetate => methane (M00357)
- Acetyl-CoA pathway, CO2 => acetyl-CoA (M00422)

[Functional classification]
- Enzymes > 2. Transferases > 2.3  Acyltransferases > 2.3.1  Transferring groups other than aminoacyl groups > 2.3.1.169  CO-methylating acetyl-CoA synthase

[Cross-references]
- COG: COG1614
- GO: 0043884

[References]
- Maupin-Furlow JA and Ferry JG. Analysis of the CO dehydrogenase/acetyl-coenzyme A synthase operon of Methanosarcina thermophila. J Bacteriol 178:6849-56 (1996) PMID:8955306
